Nintedanib Action Pathway (SMP0126909, PW128524)

Organism: Homo sapiens
Category: Metabolite Pathway / Drug Action

Summary
Nintedanib is a versatile triple angiokinase inhibitor used in the treatment of several conditions. It's indicated for idiopathic pulmonary fibrosis (IPF), systemic sclerosis-associated interstitial lung disease, and chronic fibrosing interstitial lung diseases with a progressive phenotype, where it helps slow down the decline in pulmonary function. Additionally, in combination with docetaxel, nintedanib is employed for non-small cell lung cancer (NSCLC) treatment, specifically for patients who have not responded to first-line chemotherapy options. This drug offers valuable therapeutic options for these challenging medical conditions.

Proteins
Antithrombin-III (SERPINC1, P01008); Coagulation factor X (F10, P00742); Prothrombin (F2, P00734); Fibrinogen alpha chain (FGA, P02671); Fibrinogen beta chain (FGB, P02675); Fibrinogen gamma chain (FGG, P02679)

Compounds and other labels in the diagram
Calcium; Inhibition

References
PMID 29126136, PMID 6688357, PMID 2990550, PMID 14702039, PMID 6298709, PMID 6572945, PMID 8476848, PMID 1902434, PMID 3768336, PMID 15489334